EC 1.5.1.41: riboflavin reductase [NAD(P)H]

Other names: flavine mononucleotide reductase; flavin mononucleotide reductase; NAD(P)H2 dehydrogenase (FMN); NAD(P)H-dependent FMN reductase; riboflavine mononucleotide reductase; riboflavin mononucleotide reductase
Class: Oxidoreductases (EC 1.-.-.-) > Acting on the CH-NH group of donors (EC 1.5.-.-) > With NAD(+) or NADP(+) as acceptor (EC 1.5.1.-)
Reaction catalysed:
- reduced riboflavin + NAD(+) = riboflavin + NADH + 2 H(+)
- reduced riboflavin + NADP(+) = riboflavin + NADPH + 2 H(+)
Rhea reactions: reduced riboflavin + NADP(+) = riboflavin + NADPH + 2 H(+) (RHEA:19377); reduced riboflavin + NAD(+) = riboflavin + NADH + 2 H(+) (RHEA:31455)
Comments:
- Catalyzes the reduction of soluble flavins by reduced pyridine nucleotides.
- Highest activity with riboflavin.
- When NADH is used as acceptor, the enzyme can also utilize FMN and FAD as substrates, with lower activity than riboflavin.
- When NADPH is used as acceptor, the enzyme has a very low activity with FMN and no activity with FAD.
- Formerly EC 1.5.1.29 and EC 1.6.8.1.

Swiss-Prot proteins (4 in 4 organisms):
- Escherichia coli (strain K12): fre (P0AEN1)
- Escherichia coli O157:H7: fre (P0AEN3)
- Escherichia coli O6:H1 (strain CFT073 / ATCC 700928 / UPEC): fre (P0AEN2)
- Salmonella typhimurium (strain LT2 / SGSC1412 / ATCC 700720): fre (Q9L6L9)
